fluxapyroxad
Danio rerio, Comparative Toxicogenomics Database, MeSH C000591719

Fluxapyroxad results in decreased expression of mRNA:
- crx, gh1, neurod1, nkx2.4b (PMID 32434089)

Fluxapyroxad results in increased expression of mRNA:
- foxb1a (PMID 32434089)

Effects on cell and tissue processes:
- fluxapyroxad affects embryo development, in Embryo, Nonmammalian, Yolk Sac (PMID 32434089)
- fluxapyroxad affects glutathione metabolic process, in Embryo, Nonmammalian (PMID 32434089)
- [fluxapyroxad affects glutathione metabolic process] which results in increased abundance of Glutathione, in Embryo, Nonmammalian (PMID 32434089)
- fluxapyroxad affects hatching, in Embryo, Nonmammalian (PMID 32434089)
- fluxapyroxad affects pigmentation, in Embryo, Nonmammalian (PMID 32434089)
